CDK9 (Homo sapiens): relations recorded in Comparative Toxicogenomics Database
Gene-to-gene relations here were derived automatically, often by joining two papers through a shared chemical. They need not mean that one gene acts on the other.

CDK9 has its expression controlled by INS [PMID 28628672].
CDK9 has its state changed by AQP7 [PMID 11972053, 32406909]; AQP9 [PMID 11972053, 19341753, 32406909]; AS3MT [PMID 28537708, 32406909]; CTSL [PMID 23968587, 32406909]; GSTO1 [PMID 16930657, 32406909]; OGA; PNP [PMID 12928150, 19248796, 32406909]; SLCO1B1 [PMID 16479312, 32406909].
CDK9 is affected by 2,2',4,4'-Tetrabromodiphenyl ether [PMID 31675489]; 2,4,6-tribromophenol [PMID 31675489]; 2,4-dibromophenyl 2,4,6-tribromophenyl ether [PMID 31675489]; 3,3',5,5'-tetrabromobisphenol A [PMID 31675489]; 3-isobutyl-1-methyl-7H-xanthine [PMID 28628672]; 4,4'-sulfonyldiphenol [PMID 28628672]; 4-hydroxynon-2-enal [PMID 12419474]; Aflatoxin B2 alpha [PMID 30157460]; Aroclor 1254 [PMID 16934159]; Cinobufagin [PMID 35447139]; FR900359 [PMID 37730182]; N-(5-\{[(5-tert-butyl-1,3-oxazol-2-yl)methyl]sulfanyl\}-1,3-thiazol-2-yl)piperidine-4-carboxamide [PMID 24102143]; PhIP [PMID 20816883]; aflatoxin B1 [PMID 27153756, 30157460]; all-trans-retinoic acid [PMID 15753651, 33167477]; alvocidib; arsenite(3-) [PMID 32406909]; benzo[a]pyrene [PMID 22316170]; benzo[a]pyrene diol epoxide I [PMID 20382639]; cadmium dichloride [PMID 12160620]; curcumin [PMID 26409325]; decabromodiphenyl ether [PMID 31675489]; deferasirox [PMID 17631934]; dexamethasone [PMID 28628672]; disodium selenite [PMID 16705456].
CDK9 is affected by divanadium pentaoxide [PMID 17459161]; doxorubicin [PMID 29803840]; enzyme inhibitor [PMID 23301498]; formaldehyde [PMID 23649840]; hydrogen peroxide [PMID 12419474]; indometacin [PMID 28628672]; ivermectin [PMID 32959892]; lycopene [PMID 17337101]; ozone [PMID 35430440]; paracetamol [PMID 22230336]; perfluorooctanoic acid [PMID 26879310]; progesterone [PMID 16888808]; quercetin [PMID 21632981]; ribonucleotide; sorafenib [PMID 26409325]; sunitinib [PMID 31533062]; urethane [PMID 28818685]; valproic acid [PMID 23179753, 29154799]; wogonin [PMID 37515497].
CDK9 is in a complex with AFF4 [PMID 20159561]; BCL2; BRD4 [PMID 16109376, 16109377]; CCND1; CCNT1 [PMID 9499409, 10574912, 10733565, 10866664, 10983978, 11145967 and 14 more]; G3BP1; MYC.